Relations of Homo sapiens MIR4766 in Comparative Toxicogenomics Database, through Pathway Commons

MIR4766 is affected by sodium arsenite [PMID 34032870].